Bromobenzoates
Homo sapiens, Comparative Toxicogenomics Database, MeSH D001970

Interactions in context:
- ALB protein binds to and affects the transport of Bromobenzoates (PMID 8831264)
